Text mining of the figure suggests these Homo sapiens genes: HGF, RAC1, SRC, GRB2, GAB1, STAT3, MTOR, EGFR

Caption: Schematic of the MET signaling pathway and the sites of action for MET targeted therapies. (A) The MET signaling pathway with downstream intracellular signaling and transcription of genes leading to enhanced morphogenesis, cell survival, motility, proliferation, and invasion. MET is activated by its ligand, HGF, and the MET receptor can interact in various ways with the EGFR receptor. (B) The MET targeted therapies presented according to specific targets, either extracellular or intracellular. The pipe-line drugs are highlighted in cursive. MET: mesenchymal epithelial transition factor, HGF: hepatocyte growth factor, EGFR: epidermal growth factor receptor, SRC: v-src sarcoma (Schmidt-Ruppin A-2) viral oncogene homolog, PI3K: phosphatidylinositol 3-kinase, GRB2: growth factor receptor-bound protein 2, GAB1: GRB2-associated binding protein 1, SHC: src homology 2 domain-containing, SOS: son of sevenless, RAS: rat sarcoma, RAF: rapidly accelerated fibrosarcoma, MEK: MAPK effector kinase, ERK: extracellular signal-regulated kinase, RAC1: ras-related C3 botulinum toxin substrate 1, JNK: janus kinase 1, AKT: ak strain transforming, NF-kB: nuclear factor kappa B, mTOR: mammalian target of rapamycin, FAK: focal adhesion kinase, STAT3: signal transducer and activator of transcription 3, ATP: adenosine triphosphate. Created in biorender.com
Paper: A Systematic Review of Mesenchymal Epithelial Transition Factor (MET) and Its Impact in the Development and Treatment of Non-Small-Cell Lung Cancer. Embla Bodén, et al. Cancers (Basel). 2023 Aug;15(15). PMC10417792, F1
Pathway figure: The MET signaling pathway and the sites of action for MET targeted therapies
